Hexose transporter HXT15 (HXT15, YDL245C, UniProt P54854)

Organism: Saccharomyces cerevisiae S288C
Location: Membrane; Multi-pass membrane protein
General function: Involved in transmembrane transporter activity
Specific function: Probable glucose transporter

Metabolites:
D-Glucose; D-Fructose; hydron; D-Mannose

Gene Ontology:
Component: intrinsic to membrane; integral to membrane; cell part; membrane; membrane part
Function: transporter activity; transmembrane transporter activity; substrate-specific transmembrane transporter activity
Process: transmembrane transport; establishment of localization; transport

References:
PMID 8896264, PMID 9169867, PMID 16847258